MNXR123522: trans-delta2-cis-delta9-C28:2-[acyl-carrier protein] reductase

Reaction: NADH (MNXM10) + O-[S-(2E,9Z-octacosadienoylpantetheine)-4'-phosphoryl]-L-serine residue (MNXM13129) + H(+) (MNXM1) = O-[S-(9Z-octacosenoylpantetheine)-4'-phosphoryl]-L-serine residue (MNXM11100) + NAD(+) (MNXM8)
Mass and charge balanced.
Compounds:
- NADH (MNXM10; chebi:57945), C21H27N7O14P2, charge -2, SMILES NC(=O)C1=CN([C@@H]2O[C@H](COP(=O)([O-])OP(=O)([O-])OC[C@H]3O[C@@H](N4C=NC5=C4N=CN=C5N)[C@H](O)[C@@H]3O)[C@@H](O)[C@H]2O)C=CC1
- O-[S-(2E,9Z-octacosadienoylpantetheine)-4'-phosphoryl]-L-serine residue (MNXM13129; chebi:87863), C42H75N3O9PS*2, charge -1, SMILES [*]N[C@@H](COP(=O)([O-])OCC(C)(C)[C@@H](O)C(=O)NCCC(=O)NCCSC(=O)/C=C/CCCCC/C=C\CCCCCCCCCCCCCCCCCC)C([*])=O
- H(+) (MNXM1; mnx:PROTON), H, charge 1, SMILES [H+]
- O-[S-(9Z-octacosenoylpantetheine)-4'-phosphoryl]-L-serine residue (MNXM11100; chebi:87864), C42H77N3O9PS*2, charge -1, SMILES [*]N[C@@H](COP(=O)([O-])OCC(C)(C)[C@@H](O)C(=O)NCCC(=O)NCCSC(=O)CCCCCCC/C=C\CCCCCCCCCCCCCCCCCC)C([*])=O
- NAD(+) (MNXM8; chebi:57540), C21H26N7O14P2, charge -1, SMILES NC(=O)C1=CC=C[N+]([C@@H]2O[C@H](COP(=O)([O-])OP(=O)([O-])OC[C@H]3O[C@@H](N4C=NC5=C4N=CN=C5N)[C@H](O)[C@@H]3O)[C@@H](O)[C@H]2O)=C1
EC numbers: 1.3.1.10 (enoyl-[acyl-carrier-protein] reductase (NADPH, Si-specific)); 1.3.1.118 (meromycolic acid enoyl-[acyl-carrier-protein] reductase)

The same reaction in each source database:
- MetaCyc RXN1G-285 (trans-delta2-cis-delta9-C28:2-[acyl-carrier protein] reductase): a cis-delta9-C28:1-[acp] + NAD+ <= a trans-delta2-cis-delta9-C28:2-[acp] + NADH + H+
- ModelSEED rxn26606 (trans-delta2-cis-delta9-C28:2-[acyl-carrier protein] reductase (NADH, B-specific); RXN1G-285.c; trans-delta2-cis-delta9-C28:2-[acyl-carrier protein] reductase): NADH + H+ + a trans-delta2-cis-delta9-C28:2-[acp] = NAD + a cis-delta9-C28:1-[acp]
- ModelSEED rxn38601 (trans-delta2-cis-delta9-C28:2-[acyl-carrier protein] reductase (NADH, B-specific); RXN1G-285.d; trans-delta2-cis-delta9-C28:2-[acyl-carrier protein] reductase): NADH + H+ + a trans-delta2-cis-delta9-C28:2-[acp] = NAD + a cis-delta9-C28:1-[acp]
